Events in order:
1. Molecular initiating event: Decreased Na/K ATPase activity [cellular level]
2. Key event: Increased, intracellular sodium (Na+) [molecular level]
3. Key event: Impaired Sodium-Calcium Exchange [cellular level]
4. Key event: Increased, Intracellular Calcium overload [cellular level]
5. Key event: Decrease, Cardiac contractility [organ level]
6. Adverse outcome: Heart failure [organ level]

Causal links:
- Decreased Na/K ATPase activity leads to Increased, intracellular sodium (Na+) (adjacent, evidence high, quantitative understanding high)
- Increased, intracellular sodium (Na+) leads to Impaired Sodium-Calcium Exchange (adjacent, evidence high, quantitative understanding moderate)
- Impaired Sodium-Calcium Exchange leads to Increased, Intracellular Calcium overload (adjacent, evidence high, quantitative understanding moderate)
- Increased, Intracellular Calcium overload leads to Decrease, Cardiac contractility (adjacent, evidence high, quantitative understanding moderate)
- Decrease, Cardiac contractility leads to Heart failure (adjacent, evidence moderate, quantitative understanding moderate)

Prototypical stressors: Digoxin; Ouabain; Lead (CAS 7439-92-1); Mercury (CAS 7439-97-6); Polycyclic aromatic hydrocarbons (PAHs); Organophosphates (CAS 56-38-2, 96-64-0); Thapsigargin; E-4031

Life stages: Not Otherwise Specified (moderate)
Sex: Mixed (moderate)

Name: Decreased Na/K ATPase activity leading to heart failure
Adverse outcome pathway 556, AOP-Wiki. Short name: Inhibition of the sodium-potassium-ATP pump

Abstract:
The inhibition of the sodium-potassium ATPase pump (Na⁺/K⁺-ATPase) is a critical molecular initiating event (MIE) that disrupts ionic homeostasis, triggering a cascade of adverse effects culminating in cardiomyopathy. The Na⁺/K⁺-ATPase actively maintains intracellular sodium and potassium gradients essential for cardiac function. Its inhibition leads to increased intracellular sodium levels (Key Event 1, KE1), which impair the sodium-calcium exchanger (NCX), resulting in calcium overload (KE2) in cardiomyocytes. Elevated intracellular calcium disrupts excitation-contraction coupling, impairs contractility (KE3). Chronic contractile dysfunction induces compensatory mechanisms such as myocardial hypertrophy and fibrosis (KE4). Over time, these structural changes impair cardiac elasticity and efficiency, progressing to cardiomyopathy, characterized by reduced cardiac output and heart failure. This AOP is supported by strong biological plausibility, empirical evidence, and moderate quantitative understanding, with well-characterized relationships between Na⁺/K⁺-ATPase inhibition and calcium overload, impaired contractility, and myocardial remodeling. Its applications span chemical safety assessment, environmental risk evaluation, and therapeutic development, offering a robust framework for understanding the cardiotoxic effects of Na⁺/K⁺-ATPase inhibition and guiding regulatory decisions.

Background:
The AOP for inhibition of Na⁺/K⁺-ATPase leading to cardiomyopathy addresses a critical pathway by which molecular disruption at the sodium-potassium ATPase pump impacts cardiac function and structure. The Na⁺/K⁺-ATPase is a fundamental membrane protein that maintains ionic gradients across the plasma membrane by actively exchanging three sodium ions (Na⁺) for two potassium ions (K⁺) during each cycle. This process is vital for cellular homeostasis, electrical excitability, and myocardial contractility. This AOP provides a mechanistic framework to explain how inhibition of Na⁺/K⁺-ATPase contributes to cardiotoxicity, integrating molecular, cellular, and organ-level effects. It is relevant to toxicology, pharmacology, and risk assessment, offering insights into the cardiotoxic potential of drugs, chemicals, and environmental pollutants. The pathway also identifies modulating factors, such as genetic predispositions, electrolyte imbalances, and pre-existing cardiovascular conditions, that may influence individual susceptibility to adverse outcomes. Understanding this AOP supports the development of targeted interventions to mitigate cardiotoxic risks and informs regulatory guidelines for safer by design.

Development strategy:
1. Problem Formulation
Objective
To map the mechanistic progression from molecular inhibition of Na⁺/K⁺-ATPase to cardiomyopathy.
To identify key events (KEs), key event relationships (KERs), and stressors that modulate the pathway.
To apply the AOP in toxicological risk assessment, drug safety evaluation, and environmental risk mitigation.
Relevance
Na⁺/K⁺-ATPase is critical for maintaining ionic homeostasis in cardiac cells. Inhibition by drugs (e.g., cardiac glycosides), environmental toxins, or pathological conditions disrupts ionic gradients, leading to calcium overload, contractile dysfunction, and myocardial remodeling.
2. Identification of Key Events (KEs)
The pathway begins with the Molecular Initiating Event (MIE) of Na⁺/K⁺-ATPase inhibition and progresses through a series of KEs leading to cardiomyopathy:
MIE: Inhibition of Na⁺/K⁺-ATPase
Disruption of sodium and potassium transport across the membrane.
KE1: Increased Intracellular Sodium Levels
Accumulation of intracellular sodium due to reduced Na⁺ extrusion.
KE2: Impaired Sodium-Calcium Exchange
Reduced NCX activity leading to decreased calcium extrusion.
KE3: Calcium Overload in Cardiomyocytes
Cytosolic and sarcoplasmic calcium accumulation disrupting excitation-contraction coupling.
KE4: Impaired Cardiac Contractility
Reduced myocardial efficiency due to calcium dysregulation.
Adverse Outcome: Cardiomyopathy
Functional and structural heart failure characterized by reduced cardiac output and arrhythmias.
3.Validation and Refinement
Validate the AOP using multiple lines of evidence, including experimental, computational, and clinical data.
Regularly update the AOP with new research findings to refine key events, relationships, and quantitative models.

Overall assessment:
Biological Plausibility
- Strength:
- The mechanistic role of Na⁺/K⁺-ATPase in maintaining ionic gradients is well-established in physiology.
- Key events (KEs) such as intracellular sodium accumulation, impaired sodium-calcium exchange, calcium overload, and myocardial remodeling are consistent with fundamental cardiac biology.
- Supportive Evidence:
- Cardiac glycosides (e.g., digoxin, ouabain) directly inhibit Na⁺/K⁺-ATPase, initiating downstream ionic disturbances.
- Experimental and clinical studies link calcium overload and excitation-contraction coupling dysfunction to myocardial damage and remodeling.

Domain of applicability:
1. Taxonomic Applicability
Highly Relevant Taxa
- Humans (Homo sapiens):
- Direct relevance due to clinical evidence of cardiomyopathy resulting from cardiac glycosides (e.g., digoxin), genetic conditions, and environmental exposures affecting Na⁺/K⁺-ATPase function.
- Canines (Canis lupus familiaris):
- Common model for cardiac electrophysiology and drug safety testing due to similarities to human cardiac ionic currents and myocardial structure.
- Guinea Pigs (Cavia porcellus):
- Cardiomyocyte action potential and ion channel dynamics closely resemble human hearts, making them suitable for studies of Na⁺/K⁺-ATPase dysfunction.
- Rats (Rattus norvegicus) and Mice (Mus musculus):
- Widely used in preclinical studies. While rodents exhibit some differences in cardiac electrophysiology, they provide valuable insights into ionic homeostasis and calcium dynamics.
- Rabbits (Oryctolagus cuniculus):
- Used in QT prolongation and contractility studies due to similarities to human cardiac repolarization.
Moderately Relevant Taxa
- Zebrafish (Danio rerio):
- Suitable for genetic and developmental studies of Na⁺/K⁺-ATPase function, though their cardiac electrophysiology differs significantly from mammals.
- Non-Mammalian Species:
- Amphibians and reptiles rely less on Na⁺/K⁺-ATPase for cardiac repolarization, limiting direct applicability.
2. Life Stage Applicability
Highly Applicable Life Stages
- Adults:
- Most relevant for toxicological and clinical studies, as the heart's Na⁺/K⁺-ATPase activity is critical for maintaining contractility and ionic homeostasis under stress or pharmacological interventions.
- Elderly Individuals:
- Aging-related reductions in Na⁺/K⁺-ATPase efficiency and comorbidities (e.g., heart failure, arrhythmias) increase susceptibility to cardiomyopathy.
Moderately Applicable Life Stages
- Neonates and Infants:
- Immature Na⁺/K⁺-ATPase activity may exacerbate vulnerability to ionic imbalances, though data are more limited.
- Pediatric Populations:
- Less studied but relevant in cases of genetic mutations affecting Na⁺/K⁺-ATPase function.
3. Sex Applicability
Relevant to Both Sexes
- Both males and females are susceptible to cardiomyopathy caused by Na⁺/K⁺-ATPase inhibition.
- Sex-Specific Differences:
- Hormonal differences may modulate ionic homeostasis:
- Estrogen may enhance calcium handling, potentially mitigating early-stage events like calcium overload.
- Testosterone has been linked to increased susceptibility to certain types of cardiomyopathy.
4. Molecular and Cellular Context
- Na⁺/K⁺-ATPase Isoforms:
- Different isoforms (e.g., α1, α2, α3, and α4) exhibit tissue-specific expression, with the α1 isoform predominant in cardiac tissue.
- This AOP primarily focuses on cardiac Na⁺/K⁺-ATPase isoforms involved in maintaining ionic gradients.
- Cardiomyocyte Specificity:
- The pathway is specific to cardiac cells, where ionic dysregulation leads to excitation-contraction uncoupling, oxidative stress, and mitochondrial damage.
5. Stressor Applicability
- Chemical Stressors:
- Cardiac glycosides (e.g., digoxin, ouabain).
- Environmental toxins (e.g., heavy metals like lead and mercury).
- Physical Stressors:
- Ischemia-reperfusion injury indirectly affects Na⁺/K⁺-ATPase activity.
- Biological Stressors:
- Genetic mutations in Na⁺/K⁺-ATPase subunits.

Essentiality of the key events:
1. MIE: Inhibition of Na⁺/K⁺-ATPase
- Essentiality: High
- The Na⁺/K⁺-ATPase pump is fundamental for maintaining ionic gradients. Its inhibition directly initiates the cascade of events leading to cardiomyopathy.
- Evidence:
- Cardiac glycosides (e.g., digoxin, ouabain) inhibit Na⁺/K⁺-ATPase and reliably increase intracellular sodium, impair NCX, and induce calcium overload.
- Genetic modifications or pharmacological inhibition of Na⁺/K⁺-ATPase in animal models consistently reproduce downstream effects.
2. KE1: Increased Intracellular Sodium Levels
- Essentiality: High
- Sodium accumulation is a prerequisite for downstream ionic dysregulation, including impaired NCX activity and calcium overload.
- Evidence:
- Experimental models demonstrate that sodium accumulation occurs immediately after Na⁺/K⁺-ATPase inhibition.
- Interventions reducing sodium accumulation (e.g., enhanced sodium extrusion via alternative pathways) mitigate calcium overload and subsequent events.
- Intervention Studies:
- Modulation of intracellular sodium levels through pharmacological agents (e.g., sodium channel inhibitors) prevents calcium overload and contractile dysfunction.
3. KE2: Impaired Sodium-Calcium Exchange
- Essentiality: High
- The sodium-calcium exchanger (NCX) is critical for calcium extrusion in cardiomyocytes. Sodium imbalance impairs NCX, resulting in calcium retention.
- Evidence:
- Experimental studies show that NCX activity is directly influenced by intracellular sodium levels, and its dysfunction leads to calcium overload.
- Pharmacological enhancement of NCX activity (e.g., through NCX activators) reduces calcium overload and subsequent events.
- Intervention Studies:
- Stimulating NCX reduces calcium accumulation and prevents impaired contractility and myocardial remodeling.
4. KE3: Calcium Overload in Cardiomyocytes
- Essentiality: High
- Calcium overload is a critical driver of excitation-contraction uncoupling, oxidative stress, and mitochondrial dysfunction, leading to impaired contractility and cell damage.
- Evidence:
- Calcium imaging studies demonstrate that Na⁺/K⁺-ATPase inhibition induces significant calcium accumulation.
- Interventions targeting calcium overload (e.g., calcium channel blockers or inhibitors of SR calcium release) reduce contractile dysfunction and myocardial remodeling.
- Intervention Studies:
- Calcium chelators and SERCA activators mitigate contractile dysfunction and prevent fibrosis.
5. KE4: Impaired Cardiac Contractility
- Essentiality: Moderate to High
- Impaired contractility increases myocardial workload and oxygen demand, initiating compensatory remodeling. However, interventions targeting earlier KEs can prevent contractility impairment.
- Evidence:
- Reduced ejection fraction and cardiac output are directly observed following Na⁺/K⁺-ATPase inhibition and calcium overload.
- Pharmacological improvement of contractility (e.g., inotropic agents) mitigates myocardial stress and delays remodeling.
- Intervention Studies:
- Inotropic support improves acute cardiac function but does not fully prevent myocardial remodeling if earlier KEs persist.
6. Adverse Outcome (AO): Cardiomyopathy
- Essentiality: Defined as the final outcome
- Cardiomyopathy is the endpoint of the pathway and results from the cumulative effects of earlier KEs.
- Evidence:
- Clinical and preclinical data consistently show progression from myocardial remodeling to cardiomyopathy when earlier KEs are unresolved.
- Addressing earlier KEs (e.g., calcium overload or remodeling) can prevent the development of cardiomyopathy.

Weight of evidence:
1. Molecular Initiating Event (MIE): Inhibition of Na⁺/K⁺-ATPase
Biological Plausibility:
The Na⁺/K⁺-ATPase is well-established as essential for ionic homeostasis, maintaining transmembrane sodium and potassium gradients.
Inhibition directly disrupts this balance, initiating cellular ionic dysregulation.
Empirical Evidence:
Cardiac glycosides (e.g., digoxin, ouabain) are potent inhibitors of Na⁺/K⁺-ATPase and show dose-dependent effects on sodium and potassium gradients.
Inhibition of Na⁺/K⁺-ATPase leads to increased intracellular sodium levels in both in vitro and in vivo models.
Quantitative Understanding:
IC50 values for cardiac glycosides in Na⁺/K⁺-ATPase inhibition range from nanomolar to micromolar concentrations, depending on the isoform and species.
2. KE1: Increased Intracellular Sodium Levels
Biological Plausibility:
Reduced Na⁺ efflux through the pump leads to intracellular sodium accumulation.
Elevated sodium levels impair downstream ionic transport processes, such as the sodium-calcium exchanger (NCX).
Empirical Evidence:
Experimental studies show that Na⁺/K⁺-ATPase inhibition by ouabain or digoxin increases intracellular sodium in cardiomyocytes.
Direct measurements using sodium-sensitive dyes confirm sodium accumulation following pump inhibition.
3. KE2: Impaired Sodium-Calcium Exchange
Biological Plausibility:
Elevated intracellular sodium reduces the driving force for NCX, leading to decreased calcium extrusion and cytosolic calcium accumulation.
Empirical Evidence:
Studies demonstrate a direct link between increased sodium levels and impaired NCX activity in isolated cardiomyocytes.
NCX-mediated calcium flux is reduced in the presence of high intracellular sodium concentrations.
Quantitative Understanding:
Mathematical models predict that NCX activity declines as intracellular sodium concentration exceeds 12–15 mM.
4. KE3: Impaired Cardiac Contractility
Biological Plausibility:
Calcium overload disrupts excitation-contraction coupling, impairing myocardial contractility.
Reduced contractility increases myocardial workload and triggers compensatory mechanisms such as hypertrophy.
Empirical Evidence:
Animal studies and in vitro experiments link calcium dysregulation to decreased ejection fraction and cardiac output.
Chronic Na⁺/K⁺-ATPase inhibition reduces contractile efficiency in preclinical models.
Quantitative Understanding:
A reduction in left ventricular ejection fraction (LVEF) by 10–20% is observed in response to prolonged Na⁺/K⁺-ATPase inhibition.
5. Adverse Outcome (AO): Cardiomyopathy
Biological Plausibility:
Myocardial remodeling and impaired contractility culminate in cardiomyopathy, characterized by reduced cardiac output and structural abnormalities.
Empirical Evidence:
Patients with chronic cardiac glycoside use show increased risk of cardiomyopathy and heart failure.
Animal studies confirm progression from calcium dysregulation to structural and functional heart failure.
Quantitative Understanding:
Reductions in ejection fraction below 40% and increased ventricular dilation are hallmarks of cardiomyopathy progression.
KER1: Na⁺/K⁺-ATPase Inhibition → Increased Intracellular Sodium Levels
Empirical Evidence:
Dose-dependent increases in intracellular sodium levels are observed following Na⁺/K⁺-ATPase inhibition.
Temporal Concordance:
Sodium accumulation occurs within minutes of Na⁺/K⁺-ATPase inhibition.
KER2: Increased Intracellular Sodium → Impaired NCX Activity
Empirical Evidence:
Experimental studies link elevated sodium to reduced NCX-mediated calcium extrusion.
Quantitative Understanding:
Impaired NCX activity becomes significant when sodium concentrations exceed 12–15 mM.
KER3: Impaired NCX Activity → Impaired Contractility
Empirical Evidence:
Calcium imaging studies confirm elevated cytosolic calcium following NCX impairment.
Biological Plausibility:
Impaired Contractility results from impaired extrusion, consistent with NCX dependence on sodium gradients.
KER4: Impaired Contractility → Cardiomyopathy
Empirical Evidence:
Impaired Contractility is strongly associated with functional heart failure in animal models and patients.
Biological Plausibility:
Cardiomyopathy arises from cumulative structural and functional deterioration.

Known modulating factors:
Modulating Factor (MF) | Influence or Outcome | KER(s) involved
Electrolyte Imbalances Drug Interactions Age Stress | Hypokalemia increases sodium accumulation and calcium retention. Co-administration of Na⁺/K⁺-ATPase or NCX inhibitors amplifies ionic dysregulation. Aging reduces compensatory mechanisms, accelerating progression to cardiomyopathy. Adrenergic stimulation amplifies calcium overload and contractile dysfunction. | MIE → KE1, KE1 → KE2 MIE → KE1, KE2 → KE3 KE1 → KE2, KE4→ AO KE2 → KE4, KE3 →AO

Quantitative considerations:
- Strength:
- Quantitative data are available for many KEs, particularly for the MIE, sodium accumulation, and calcium overload.
- Dose-response relationships have been established for cardiac glycosides and their effects on Na⁺/K⁺-ATPase activity.
- Examples:
- IC50 values for Na⁺/K⁺-ATPase inhibition by digoxin and ouabain.
- Threshold levels of intracellular calcium linked to impaired contractility and oxidative stress.
- Gaps:
- Long-term dose-response data for chronic exposure to Na⁺/K⁺-ATPase inhibitors.
- Thresholds for transition from myocardial remodeling to cardiomyopathy.

Potential applications:
The inhibition of the sodium-potassium ATPase pump (Na⁺/K⁺-ATPase) is a critical molecular initiating event (MIE) that disrupts ionic homeostasis in cardiac cells, triggering a cascade of adverse effects culminating in cardiomyopathy. This Adverse Outcome Pathway (AOP) details the mechanistic progression from Na⁺/K⁺-ATPase inhibition to structural and functional deterioration of the heart. Inhibition of Na⁺/K⁺-ATPase leads to increased intracellular sodium levels, impairing sodium-calcium exchanger (NCX) activity and causing calcium overload in cardiomyocytes. Excess calcium disrupts excitation-contraction coupling, impairs contractility, and activates pathological signaling pathways, leading to myocardial remodeling, including fibrosis and hypertrophy. Chronic remodeling ultimately results in cardiomyopathy, characterized by reduced cardiac output, arrhythmias, and heart failure. This AOP is supported by strong biological plausibility, robust empirical evidence from in vitro, in vivo, and clinical studies, and moderate quantitative understanding of key event relationships (KERs). Prototypical stressors, such as cardiac glycosides (e.g., digoxin, ouabain), heavy metals (e.g., lead, mercury), and environmental pollutants, are well-characterized for their ability to disrupt Na⁺/K⁺-ATPase activity and trigger downstream events. Modulating factors, including genetic mutations, electrolyte imbalances, and pre-existing cardiovascular conditions, influence the progression and severity of the pathway. this AOP has significant applications across regulatory toxicology, drug safety evaluation, and environmental risk assessment. It can guide the identification and prioritization of chemicals and drugs for further testing, support the development of therapeutic interventions targeting intermediate key events (e.g., calcium overload or myocardial remodeling), and enable personalized medicine approaches for individuals at greater risk. This mechanistic framework provides a valuable tool for understanding the cardiotoxic potential of Na⁺/K⁺-ATPase inhibitors and informs regulatory decision-making and research strategies.

References:
Lingrel JB, Kuntzweiler T. Na⁺,K⁺-ATPase. Journal of Biological Chemistry. 1994;269(31):19659–19662
Bagrov AY, Shapiro JI. Endogenous digitalis: Pathophysiologic roles and therapeutic applications. Nature Clinical Practice Nephrology. 2008;4(7):378–392.
Xie Z, Cai T. Na⁺/K⁺-ATPase-mediated signal transduction: From protein interaction to cellular function. Molecular Interventions. 2003;3(3):157–168
Bers DM. Cardiac excitation-contraction coupling. Nature. 2002;415(6868):198–205
Schwinger RHG, Bundgaard H, Müller-Ehmsen J, Kjeldsen K. The Na⁺,K⁺-ATPase in the failing human heart. Cardiovascular Research. 2003;57(4):913–920.
Pogwizd SM, Bers DM. Na⁺/K⁺-ATPase regulation in cardiac cells and its role in heart disease. Circulation Research. 2002;90(2):139–150.
Weber KT. Cardiac remodeling and the Na⁺/K⁺-ATPase pump. Annual Review of Physiology. 2001;63:29–49.
De Pont JJ. The Na⁺/K⁺-ATPase: An overview of its structure and function. Acta Physiologica Scandinavica Supplementum. 1989;149(1):1–10.
Kaplan JH. Biochemistry of Na⁺/K⁺-ATPase. Annual Review of Biochemistry. 2002;71:511–535.
Allen DG, Orchard CH. The effects of changes in intracellular calcium on the contractile function of the heart. Journal of Molecular and Cellular Cardiology. 1983;15(9):719–740.
Lopez JR, Gonzalez-Serratos H, Allen PD, et al. Na⁺/K⁺-ATPase pump inhibition and calcium overload in cardiac myocytes. Journal of Clinical Investigation. 1995;95(2):565–571.